Pathway figure: Calcium-activated signaling pathways that regulate gene transcription
Paper: Calcium regulation of neuronal gene expression. Anne E. West, et al. Proc Natl Acad Sci U S A. 2001 Sep 25;98(20):11024-11031. PMC58677, F1

Caption: Calcium-activated signaling pathways that regulate gene transcription. In neurons, neurotransmitter reception and membrane depolarization lead to the opening of ligand- and voltage-gated calcium channels. Subsequent calcium influx across the plasma membrane drives the activation of a number of signaling molecules, including the calcium-sensitive adenylate cyclase, calcium/calmodulin-activated kinases, and Ras. Each of these molecules activates a cascade of signaling proteins that amplifies the calcium signal and carries it to the nucleus. Dashed lines represent the components of each pathway that are proposed to translocate into the nucleus. Nuclear kinases including protein kinase A, CaMK-IV, and members of the Rsk family phosphorylate CREB at Ser-133, rendering it competent to mediate transcription of genes such as BDNF. [Reproduced with permission from ref. (Copyright 1999, Annual Reviews, http://AnnualReviews.org).]
